Single cell and bulk RNA expression analyses identify enhanced hexosamine biosynthetic pathway and O-GlcNAcylation in acute myeloid leukemia blasts and stem cells
Single cell and bulk RNA expression analyses identify enhanced hexosamine biosynthetic pathway and O-GlcNAcylation in acute myeloid leukemia blasts and stem cells. Robert Schauner, et al. Front Immunol. 2024;15:1327405. PMC11004450, F6

Expressions of de novo HBP enzymes are increased in AML. AML LSCs show increased oxidative phosphorylation and AML blasts show increased glycolysis (). This study shows that HBP is increased both in AML LSCs and AML blasts. De novo HBP in AML may utilize the rate limiting step enzyme GFAT1. OGT is elevated in AML. Expression of salvage HBP enzyme NAGK is decreased in AML Created with BioRender.

Possible Homo sapiens genes, matched automatically to the figure's text: NAGK, GNPNAT1, PGM3, UAP1, OGT, OGA
